Organism: Escherichia coli O127:H6 (strain E2348/69 / EPEC)

Sub-pathway: 4-amino-4-deoxy-alpha-L-arabinose undecaprenyl phosphate from UDP-4-deoxy-4-formamido-beta-L-arabinose and undecaprenyl phosphate
Step 1 of 2: Undecaprenyl-phosphate 4-deoxy-4-formamido-L-arabinose transferase, gene arnC (E2348C_2398), UniProt B7UFR6, EC 2.4.2.53
  UDP-4-deoxy-4-formamido-beta-L-arabinose + di-trans,octa-cis-undecaprenyl phosphate = 4-deoxy-4-formamido-alpha-L-arabinopyranosyl di-trans,octa-cis-undecaprenyl phosphate + UDP [RHEA:27722]
  Location: Cell inner membrane; Multi-pass membrane protein
  Function: Catalyzes the transfer of 4-deoxy-4-formamido-L-arabinose from UDP to undecaprenyl phosphate. The modified arabinose is attached to lipid A and is required for resistance to polymyxin and cationic antimicrobial peptides.
  Evidence for the pathway: by sequence model
Step 2 of 2: Probable 4-deoxy-4-formamido-L-arabinose-phosphoundecaprenol deformylase ArnD, gene arnD (E2348C_2400), UniProt B7UFR8, EC 3.5.1.n3
  4-deoxy-4-formamido-alpha-L-arabinopyranosyl di-trans,octa-cis-undecaprenyl phosphate + H2O = 4-amino-4-deoxy-alpha-L-arabinopyranosyl di-trans,octa-cis-undecaprenyl phosphate + formate [RHEA:27734]
  Function: Catalyzes the deformylation of 4-deoxy-4-formamido-L-arabinose-phosphoundecaprenol to 4-amino-4-deoxy-L-arabinose-phosphoundecaprenol. The modified arabinose is attached to lipid A and is required for resistance to polymyxin and cationic antimicrobial peptides.
  Evidence for the pathway: by sequence model

Pathway: 4-amino-4-deoxy-alpha-L-arabinose undecaprenyl phosphate biosynthesis (glycolipid biosynthesis) in Escherichia coli O127:H6 (strain E2348/69 / EPEC).
